Reaction: CTP + Thioredoxin = dCTP + Thioredoxin disulfide + H2O
Mass and charge balanced.

The same reaction in each source database:
- KEGG: dCTP + Thioredoxin disulfide + H2O <=> CTP + Thioredoxin

Names: 2'-deoxyuridine 5'-triphosphate:oxydized-thioredoxin 2'-oxidoreductase; ribonucleoside-triphosphate reductase (thioredoxin)
EC numbers: 1.17.4.2 (ribonucleoside-triphosphate reductase (thioredoxin))
Source identifiers: KEGG R02022
MetaNetX MNXR146347
